# KPNA6-KPNB1 complex

Organism: Homo sapiens
Source: CORUM
Cell line: in vitro
Purification: surface plasmon resonance; fluorescence microscopy
Reference: PMID 10523667

The KPNA6-KPNB1 complex was shown to perform the nuclear import of proteins such as the shuttling RNA-binding protein hnRNP K and the chromatin-bound protein RCC1.

Subunits (2):
- KPNA6 (karyopherin subunit alpha 6): Importin subunit alpha-7
- KPNB1 (karyopherin subunit beta 1): Importin subunit beta-1

Synonyms: Importin alpha7-importin beta complex
Functions: nucleus; cytoplasm; protein import into nucleus
